chromosome segregation protein
KEGG ortholog K03529
Symbol: smc

[Functional classification]
  KEGG Orthology (KO) > Brite Hierarchies > Protein families: genetic information processing > Chromosome and associated proteins
  Chromosome and associated proteins > Prokaryotic type > Chromosome partitioning proteins > Condensin-like complex

[Genes in model organisms]
  Bacillus subtilis subsp. subtilis 168: smc
  Mycobacterium tuberculosis H37Rv: smc
  Pseudomonas aeruginosa PAO1: PA1527
  Synechocystis sp. PCC 6803: sll1120

[Cross-references]
  COG: COG1196

[References]
  Bartosik AA and Jagura-Burdzy G. Bacterial chromosome segregation. Acta Biochim Pol 52:1-34 (2005)
  Strunnikov AV. SMC complexes in bacterial chromosome condensation and segregation. Plasmid 55:135-44 (2006) doi:10.1016/j.plasmid.2005.08.004
  Jensen RB and Shapiro L. The Caulobacter crescentus smc gene is required for cell cycle progression and chromosome segregation. Proc Natl Acad Sci U S A 96:10661-6 (1999) doi:10.1073/pnas.96.19.10661
